lipid X (Brucella) (cpd46830) in ModelSEED biochemistry

formula C34H65N2O11P, charge -2, mass 708.868; SMILES CCCCCCCCCCCCC[C@@H](O)CC(=O)N[C@H]1[C@H](O)[C@@H](CO)O[C@H](OP(=O)([O-])[O-])[C@@H]1NC(=O)C[C@H](O)CCCCCCCCC; InChIKey PVKAGZATEOODHV-XQJZMFRCSA-L

Synonyms: 2-N-[(3R)-3-hydroxydodecanoyl]-3-N-[(3R)-3-hydroxyhexanoyl]-alpha-3-amino-3-deoxy-1-phospho-D-glucosamine

MetaCyc CPD2B4Q-14

Formed in:
- H2O + UDP-2-N-[(3R)-3-hydroxydodecanoyl]-3-N-[(3R)-3-hydroxyhexanoyl]-alpha-3-amino-3-deoxy-D-glucosamine => 2 H+ + UMP + lipid X (Brucella) (rxn57202)
Consumed in:
- UDP-2-N-[(3R)-3-hydroxydodecanoyl]-3-N-[(3R)-3-hydroxyhexanoyl]-alpha-3-amino-3-deoxy-D-glucosamine + lipid X (Brucella) <=> UDP + H+ + dephospho-lipid IVA (Brucella) (rxn59109)